Organism: Streptococcus pyogenes serotype M28 (strain MGAS6180)

Sub-pathway: AMP from IMP
Step 1 of 2: Adenylosuccinate synthetase, gene purA (M28_Spy0134), UniProt Q48VK8, EC 6.3.4.4
  IMP + L-aspartate + GTP = N(6)-(1,2-dicarboxyethyl)-AMP + GDP + phosphate + 2 H(+) [RHEA:15753]
  Cofactors: Mg(2+)
  Location: Cytoplasm
  Evidence for the pathway: by sequence model

Pathway: AMP biosynthesis via de novo pathway (purine metabolism) in Streptococcus pyogenes serotype M28 (strain MGAS6180).
